MNXR193900: reaction in the MetaNetX namespace

Reaction: dTDP-4-deoxy-4-[(S)-3-hydroxybutanoylamino]-alpha-D-quinovose + beta-D-GalNAc-(1->4)-alpha-L-Rha-(1->3)-alpha-D-GlcNAc6Ac-PP-Und = alpha-DQui4NBuS3OH-(1->4)-beta-D-GalNAc-(1->4)-alpha-L-Rha-(1->3)-alpha-D-GlcNAc6Ac-PP-Und + dTDP + H(+)
Mass and charge balanced.
Compounds:
- dTDP-4-deoxy-4-[(S)-3-hydroxybutanoylamino]-alpha-D-quinovose (MNXM1132908; metacycM:CPD-24428), C20H31N3O16P2, charge -2, SMILES CC1=CN([C@H]2C[C@H](O)[C@@H](COP(=O)([O-])OP(=O)([O-])O[C@H]3O[C@H](C)[C@@H](NC(=O)C[C@H](C)O)[C@H](O)[C@H]3O)O2)C(=O)NC1=O
- beta-D-GalNAc-(1->4)-alpha-L-Rha-(1->3)-alpha-D-GlcNAc6Ac-PP-Und (MNXM1132911; metacycM:CPD-24431), C79H128N2O22P2, charge -2, SMILES CC(=O)N[C@H]1[C@H](O[C@@H]2[C@@H](O)[C@@H](O)[C@H](O[C@H]3[C@H](O)[C@@H](COC(C)=O)O[C@H](OP(=O)([O-])OP(=O)([O-])OC/C=C(/C)CC/C=C(/C)CC/C=C(/C)CC/C=C(/C)CC/C=C(/C)CC/C=C(/C)CC/C=C(/C)CC/C=C(/C)CC/C=C(\C)CC/C=C(\C)CCC=C(C)C)[C@@H]3NC(C)=O)O[C@H]2C)O[C@H](CO)[C@H](O)[C@@H]1O
- alpha-DQui4NBuS3OH-(1->4)-beta-D-GalNAc-(1->4)-alpha-L-Rha-(1->3)-alpha-D-GlcNAc6Ac-PP-Und (MNXM1132912; metacycM:CPD-24432), C89H145N3O27P2, charge -2, SMILES CC(=O)N[C@H]1[C@H](O[C@@H]2[C@@H](O)[C@@H](O)[C@H](O[C@H]3[C@H](O)[C@@H](COC(C)=O)O[C@H](OP(=O)([O-])OP(=O)([O-])OC/C=C(/C)CC/C=C(/C)CC/C=C(/C)CC/C=C(/C)CC/C=C(/C)CC/C=C(/C)CC/C=C(/C)CC/C=C(/C)CC/C=C(\C)CC/C=C(\C)CCC=C(C)C)[C@@H]3NC(C)=O)O[C@H]2C)O[C@H](CO)[C@H](O[C@H]2O[C@H](C)[C@@H](NC(=O)C[C@H](C)O)[C@H](O)[C@H]2O)[C@@H]1O
- dTDP (MNXM152; chebi:58369), C10H13N2O11P2, charge -3, SMILES CC1=CN([C@H]2C[C@H](O)[C@@H](COP(=O)([O-])OP(=O)([O-])[O-])O2)C(=O)NC1=O
- H(+) (MNXM1; mnx:PROTON), H, charge 1, SMILES [H+]
EC numbers: 2.4.1

The same reaction in each source database:
- MetaCyc RXN-22418: dTDP-4-deoxy-4-[(S)-3-hydroxybutanoylamino]-alpha-D-quinovose + beta-D-GalNAc-(1->4)-alpha-L-Rha-(1->3)-alpha-D-GlcNAc6Ac-PP-Und => alpha-DQui4NBuS3OH-(1->4)-beta-D-GalNAc-(1->4)-alpha-L-Rha-(1->3)-alpha-D-GlcNAc6Ac-PP-Und + dTDP + H+
